Pathway: L-tryptophan biosynthesis
Organism: Shouchella clausii (strain KSM-K16) (Alkalihalobacillus clausii)

Class: Amino-acid biosynthesis

Sub-pathway: L-tryptophan from chorismate
Step 2 of 5: Anthranilate phosphoribosyltransferase, gene trpD (ABC1896), UniProt Q5WGS4, EC 2.4.2.18
  N-(5-phospho-beta-D-ribosyl)anthranilate + diphosphate = 5-phospho-alpha-D-ribose 1-diphosphate + anthranilate [RHEA:11768]
  Cofactors: Mg(2+)
  Function: Catalyzes the transfer of the phosphoribosyl group of 5-phosphorylribose-1-pyrophosphate (PRPP) to anthranilate to yield N-(5'-phosphoribosyl)-anthranilate (PRA).
  Evidence for the pathway: by sequence model
Step 3 of 5: N-(5'-phosphoribosyl)anthranilate isomerase, gene trpF (ABC1898), UniProt Q5WGS2, EC 5.3.1.24
  N-(5-phospho-beta-D-ribosyl)anthranilate = 1-(2-carboxyphenylamino)-1-deoxy-D-ribulose 5-phosphate [RHEA:21540]
  Evidence for the pathway: by sequence model
Step 4 of 5: Indole-3-glycerol phosphate synthase, gene trpC (ABC1897), UniProt Q5WGS3, EC 4.1.1.48
  1-(2-carboxyphenylamino)-1-deoxy-D-ribulose 5-phosphate + H(+) = (1S,2R)-1-C-(indol-3-yl)glycerol 3-phosphate + CO2 + H2O [RHEA:23476]
  Evidence for the pathway: by sequence model
Step 5 of 5: Tryptophan synthase alpha chain, gene trpA (ABC1900), UniProt Q5WGS0, EC 4.2.1.20
  (1S,2R)-1-C-(indol-3-yl)glycerol 3-phosphate + L-serine = D-glyceraldehyde 3-phosphate + L-tryptophan + H2O [RHEA:10532]
  Evidence for the pathway: by sequence model
Step 5 of 5: Tryptophan synthase beta chain, gene trpB (ABC1899), UniProt Q5WGS1, EC 4.2.1.20
  (1S,2R)-1-C-(indol-3-yl)glycerol 3-phosphate + L-serine = D-glyceraldehyde 3-phosphate + L-tryptophan + H2O [RHEA:10532]
  Cofactors: pyridoxal 5'-phosphate
  Function: The beta subunit is responsible for the synthesis of L-tryptophan from indole and L-serine.
  Evidence for the pathway: by sequence model
